MNXR155027: Release of R-carboxy ibuprofen into hepatic vein

Reaction: R-carboxy ibuprofen [side 1] = R-carboxy ibuprofen [side 2]
Mass and charge balanced. Transport between compartments.
Compounds:
- R-carboxy ibuprofen (MNXM1092643; biggM:caribup__R)

The same reaction in each source database:
- BiGG CARIBUP_Rthv (Release of R-carboxy ibuprofen into hepatic vein): R-carboxy ibuprofen [extracellular] = R-carboxy ibuprofen [cytosol]
- BiGG EX_caribup__R_e (Exchange reaction for R-carboxy ibuprofen in hepatic vein): R-carboxy ibuprofen [model boundary] = R-carboxy ibuprofen [extracellular]
